Organism: Streptococcus suis (strain 05ZYH33)

Member: Beta-ketoacyl-[acyl-carrier-protein] synthase III, gene fabH (SSU05_1807), UniProt A4VXD4, EC 2.3.1.180
  malonyl-[ACP] + acetyl-CoA + H(+) = 3-oxobutanoyl-[ACP] + CO2 + CoA [RHEA:12080]
  Location: Cytoplasm
  Function: Catalyzes the condensation reaction of fatty acid synthesis by the addition to an acyl acceptor of two carbons from malonyl-ACP. Catalyzes the first condensation reaction which initiates fatty acid synthesis and may therefore play a role in governing the total rate of fatty acid production. Possesses both acetoacetyl-ACP synthase and acetyl transacylase activities. Its substrate specificity determines the biosynthesis of branched-chain and/or straight-chain of fatty acids.
  Evidence for the pathway: by sequence model

Pathway: fatty acid biosynthesis (lipid metabolism) in Streptococcus suis (strain 05ZYH33).
